A KEGG ortholog group

Functional classification:
KEGG Orthology (KO) > Brite Hierarchies > Protein families: metabolism > Peptidases and inhibitors
Peptidases and inhibitors > Metallo peptidases > Family M12: astacin/adamalysin family

The ortholog described above: a disintegrin and metalloproteinase with thrombospondin motifs 20
KEGG ortholog K09609
Symbol: ADAMTS20
EC: 3.4.24.-

Genes in model organisms:
Homo sapiens (human): ADAMTS20
Mus musculus (house mouse): Adamts20
Rattus norvegicus (rat): Adamts20
Danio rerio (zebrafish): 101886654

References:
Jones GC and Riley GP. ADAMTS proteinases: a multi-domain, multi-functional family with roles in extracellular matrix turnover and arthritis. Arthritis Res Ther 7:160-9 (2005) doi:10.1186/ar1783
Somerville RP et al. Characterization of ADAMTS-9 and ADAMTS-20 as a distinct ADAMTS subfamily related to Caenorhabditis elegans GON-1. J Biol Chem 278:9503-13 (2003) doi:10.1074/jbc.M211009200
